sigY regulon
Bacillus subtilis 168, CoryneRegNet 7

Regulator gene: BSU_38700, RNA polymerase ECF (extracytoplasmic function)-type sigma factor (sigma-Y)

Targets (2):
Operon starting at BSU_38700
  - sigY (BSU_38700), RNA polymerase ECF (extracytoplasmic function)-type sigma factor (sigma-Y): site AAAGATGAACGCTTTTGAATCCGGTGTCGTCTCATAAGGCA, experimental (DBTBS), PMID 12897008, 12207695
- ybgB (BSU_02380), conserved protein of unknown function (B. subtilis-specific): site GAGACCGAACGAAATTCACCGTAGAACAGTCATATCATTCA, experimental (DBTBS), PMID 12897008
